Organism: Homo sapiens

Components:
BMI1 (Polycomb complex protein BMI-1, UniProt P35226)
PHC1 (Polyhomeotic-like protein 1, UniProt P78364)
RING1 (E3 ubiquitin-protein ligase RING1, UniProt Q06587)
CBX8 (Chromobox protein homolog 8, UniProt Q9HC52)

EC: 2.3.2.27
Evidence: biological system reconstruction evidence based on inference from background scientific knowledge used in manual assertion (ECO:0005547)
References: PMID 34592789, PMID 34680880, PMID 34009336, PMID 33202645, PMID 28087428

Complex: Polycomb repressive complex 1, RING1-PCGF4-CBX8-PHC1 variant
Complex Portal accession: CPX-7516
Also called: RING1A-PCGF2-CBX8-PHC1 complex; cPRC1.4 complex; Canonical PRC1 complex

E3 ubiquitin-protein ligase that acts as a transcriptional repressor by mediating the monoubiquitination of Lys-119 of histone H2A, compacting chromatin, stalling RNA polymerase II and transcriptionally silencing genes. CBX8 appears to be active during mitosis and interacts with the phosphatidylinositol 3,4,5-trisphosphate 3-phosphatase and dual-specificity protein phosphatase PTEN (P60484).

Properties: The RING1 and PCGF components associate through extensive contacts between partially hydrophilic surfaces of their RING fingers, forming a heterodimeric RING ubiquitin ligase. The Ub-like motif in RING1 binds the CBX protein. Ub-like motifs of PCGF2/4 proteins bind PHC family members. PRC1 aggregates may form in a cooperativity-driven, hierarchical manner, for example through heterodimerization of RING1-RING2. MBT domain (IPR004092) proteins are often found associated with these complexes.

Gene Ontology: chromatin (GO:0000785); heterochromatin formation (GO:0031507); PRC1 complex (GO:0035102); negative regulation of DNA-templated transcription (GO:0045892); histone ubiquitin ligase activity (H2A-K119 specific) (GO:0140862)